Disease: Bjornstad syndrome
KEGG disease H00820
Category: Inherited metabolic disorder

Bjornstad syndrome is an autosomal recessive combination of congenital sensorineural hearing loss and pili torti. It is caused by mutations in BCS1L encoding a protein that is necessary for the assembly of complex III in the mitochondria.

[Genes]
  BCS1L (BCS1 ubiquinol-cytochrome c reductase complex chaperone)

[Parent group]
  Mitochondrial disease

[Classification]
  Human diseases in ICD-11 classification > 14 Diseases of the skin > Genetic or developmental disorders affecting the skin > EC21  Genetic defects of hair or hair growth

[Cross-references]
  ICD-11: EC21.1
  MeSH: C537633
  OMIM: 262000

[References]
  Selvaag E. Pili torti and sensorineural hearing loss. A follow-up of Bjornstad's original patients and a review of the literature. Eur J Dermatol 10:91-7 (2000)
  Richards KA and Mancini AJ. Three members of a family with pili torti and sensorineural hearing loss: the Bjornstad syndrome. J Am Acad Dermatol 46:301-3 (2002) doi:10.1067/mjd.2002.107969
  Lubianca Neto JF et al. The Bjornstad syndrome (sensorineural hearing loss and pili torti) disease gene maps to chromosome 2q34-36. Am J Hum Genet 62:1107-12 (1998) PMID:9545407
  Hinson JT et al. Missense mutations in the BCS1L gene as a cause of the Bjornstad syndrome. N Engl J Med 356:809-19 (2007) doi:10.1056/NEJMoa055262
